Organism: Burkholderia cepacia (Pseudomonas cepacia)

Sub-pathway: L-seryl-tRNA(Sec) from L-serine and tRNA(Sec)
Step 1 of 1: Serine--tRNA ligase, gene serS, UniProt Q9AEN2, EC 6.1.1.11
  tRNA(Ser) + L-serine + ATP = L-seryl-tRNA(Ser) + AMP + diphosphate + H(+) [RHEA:12292]
  tRNA(Sec) + L-serine + ATP = L-seryl-tRNA(Sec) + AMP + diphosphate + H(+) [RHEA:42580]
  Location: Cytoplasm
  Evidence for the pathway: by sequence model

Pathway: selenocysteinyl-tRNA(Sec) biosynthesis (aminoacyl-trna biosynthesis) in Burkholderia cepacia (Pseudomonas cepacia).
